immunomycin
Rattus norvegicus, Comparative Toxicogenomics Database, MeSH C058028

Interactions in context:
- immunomycin inhibits the reaction [Sirolimus binds to FKBP1A protein] (PMID 7532117)
- [Okadaic Acid co-treated with immunomycin] results in increased phosphorylation of MAPT protein (PMID 7723735)
